# PsrA regulon

Organism: Burkholderia xenovorans LB400
Source: RegPrecise 3
Regulator type: Transcription factor
Regulation mode: repressor
Size: 11 genes in 2 operons
Method: comparative genomics reconstruction; positions are relative to the first gene's start codon

Regulated operons:
- fabH-fabD-fabG-acpP-fabF. Site: TATCAAACGCGGGTATGATG at -177 (score 5.8). Genes: fabH (Bxe_A1072): 3-oxoacyl-[acyl-carrier-protein] synthase, KASIII (EC 2.3.1.41); fabD (Bxe_A1073): Malonyl CoA-acyl carrier protein transacylase (EC 2.3.1.39); fabG (Bxe_A1074): 3-oxoacyl-[acyl-carrier protein] reductase (EC 1.1.1.100); acpP (Bxe_A1075): Acyl carrier protein; fabF (Bxe_A1076): 3-oxoacyl-[acyl-carrier-protein] synthase, KASII (EC 2.3.1.41).
- psrA-fadE-fabG-Bxe_A2776-fadA-fadD. Site: AAAAAAACGGTCGTTTCAAA at -76 (score 5.1). Genes: psrA (Bxe_A2773): Transcriptional regulator for fatty acid degradation PsrA, TetR family; fadE (Bxe_A2774): Acyl-CoA dehydrogenase, short-chain specific (EC 1.3.99.2); fabG (Bxe_A2775): 3-oxoacyl-[acyl-carrier protein] reductase (EC 1.1.1.100); Bxe_A2776: Putative (R)-specific enoyl-CoA hydratase, MaoC- like; fadA (Bxe_A2777): 3-ketoacyl-CoA thiolase (EC 2.3.1.16) @ Acetyl-CoA acetyltransferase (EC 2.3.1.9); fadD (Bxe_A2778): Long-chain-fatty-acid--CoA ligase (EC 6.2.1.3).

Biological process: Fatty acid degradation
Effector: Oleate
Regulator family: TetR
Regulator locus tag: Bxe_A2773
Regulog: PsrA - Burkholderia
